Text mining of the figure suggests these Homo sapiens genes: NGF, CCR2, CCR3, TRPV1

Caption: Proposed model for the complex cross talk between various receptors and mediators in early phase response in allergic rhinitis. 1: nerve growth factor (NGF) activates tyrosine kinase A (TrkA) receptor which in turn increases production and release of substance P (SP). Activation of TrkA receptor also initiates signalling via the PI3K/PIP3 pathway to increase expression and sensitivity of transient receptor potential vallinoid (TRPV1) receptor. 2: chemokine receptors (CCR2, CCR3, and CXCR8) sensitize TRPV1 receptor via a PLCβ/PKC pathway. 3: TRPV1 receptor increases production and release of proinflammatory neuropeptides SP and CGRP which act synergistically to promote degranulation of primed mast cells. Histamine released by mast cells activates histamine 1 receptor (H1R) producing signalling via the phospholipase A2/lipoxygenase pathway to activate TRPV1, triggering early phase allergic inflammatory response. 4: chemokine receptors are heterologously desensitized by both adenosine (A2a) receptors and opioid receptors (MOR, DOR, and KOR). 5: Substance P is inhibited by met-enkephalin via Mu opioid receptors (MOR). A2a: adenosine 2a receptor, CCR2, CCR3: CC chemokine receptors 2 & 3, CXCR8: CXC chemokine receptor 8, PLCβ: phospholipase C β, PKC: protein kinase C, NGF: nerve growth factor, TRPV1: transient receptor potential vallinoid 1, TrkA: tyrosine kinase A receptor, H1R: histamine 1 receptor, SP: substance P, CGRP: calcitonin gene-related peptide, PI3K/PIP3: phosphatidylinositol 3 kinase/phosphatidylinositol phosphate 3 pathway, PLA2/LO: phospholipase A2/lipoxygenase pathway, MOR: Mu opioid receptor, DOR: delta opioid receptor, KOR: kappa opioid receptor, and MEK: met-enkephalin.
Paper: Mediators, Receptors, and Signalling Pathways in the Anti-Inflammatory and Antihyperalgesic Effects of Acupuncture. John L. McDonald, et al. Evid Based Complement Alternat Med. 2015;2015:975632. PMC4539069, F1
Pathway figure: Proposed model for the complex cross talk between various receptors and mediators in early phase response in allergic rhinitis
